thiosulfate disproportionation III (rhodanese)

Organism: Mus musculus
Source: MouseCyc (gene list; steps from MetaCyc)

Identifier: PWY-5350
Pathway class: Thiosulfate Disproportionation
Expected taxonomic range: Bacteria; Eukaryota
References: PMID 3480285, 2983992, 10788330, 18685272, 4552952, 10762072, 6430704, 10735872, 14086740, 5333153, 6357923, 3073057

Summary (from the reference record of this pathway):
General Background

The inorganic sulfur compound thiosulfate contains two sulfur atoms: a sulfone-sulfur (oxidation state +V), and a sulfane-sulfur (oxidation state -I). At low pH thiosulfate decomposes spontaneously to sulfite and elemental sulfur [PMID 4552952]. At neutral pH the compound is relatively stable, but several types of bacteria can catalyze its disproportionation in a process in which thiosulfate serves as both an electron donor and an electron acceptor.

Several types of enzymes have been described that are able to catalyze the disproportionation of thiosulfate. These enzymes have been differentiated based on the nature of the electron donor: some enzymes require thiols for this purpose, others utilize organic electron donors such as pyruvate, as well as molecular hydrogen in the presence of a hydrogenase, and some enzymes have only been active in vitro when coupled to cyanide. These three classes of enzymes are described in the pathways thiosulfate disproportionation I (thiol-dependent), thiosulfate disproportionation II (non thiol-dependent) and thiosulfate disproportionation III (rhodanese), respectively.

About This Pathway

Thiosulfate sulfurtransferase is more often referred to by the name rhodanese, from the German word for thiocyanate, "rhodanid". The enzyme catalyzes the transfer of a sulfur atom from suitable sulfur donors to nucleophilic sulfur acceptors. The original description of rhodanese, purified from bovine mitochondria, used thiosulfate and cyanide for this purpose. Rhodanese is a widespread enzyme, and has been detected in many major phyla, both prokaryotic and eukaryotic [PMID 6357923]. Despite its ubiquity, the physiological role of rhodanese has not yet been established unambiguously. It has been suggested that rhodanese is involved in detoxification of cyanide in both mammals [PMID 3073057, 10762072] and bacteria [PMID 18685272]. It has also been proposed that rhodanese, using the dithiol dihydrolipoate as the sulfur acceptor, may act as a sulfur insertase involved in the formation of prosthetic groups in iron-sulfur proteins, such as ferredoxin [PMID 6430704, 2983992].

Rhodanese performs the reaction by a double displacement formal mechanism. The crystal structure of rhodanese from Azotobacter vinelandii has been determined at 1.8 Å, and the study revealed that the active form of the enzyme is a persulfide, where a sulfur is attached to the active cysteine residue [PMID 10788330]. Unlike the enzyme thiosulfate—thiol sulfurtransferase, which catalyzes a similar reaction in which thiosulfate is disproportionated into sulfite and hydrogen sulfide, monothiols such as glutathione are poor substrates for rhodanese [PMID 14086740, 5333153, 10735872].

The distinction between thiosulfate reductase and rhodanese is not always straight forward. For example, Aird et al purified an enzyme from Acinetobacter calcoaceticus that could catalyze either reaction under different conditions [PMID 3480285].

Steps:
1. thiosulfate + hydrogen cyanide => 2 H+ + sulfite + thiocyanate (EC 2.8.1.1; THIOSULFATE-SULFURTRANSFERASE-RXN; location: periplasm (sensu Gram-negative Bacteria), cytosol)

Genes (1): Tst
